Pathway: gluconeogenesis
Organism: Staphylococcus aureus (strain MW2)

Class: Carbohydrate biosynthesis

Member: Fructose-1,6-bisphosphatase class 3, gene fbp (MW2435), UniProt Q8NUT7, EC 3.1.3.11
  beta-D-fructose 1,6-bisphosphate + H2O = beta-D-fructose 6-phosphate + phosphate [RHEA:11064]
  Cofactors: Mn(2+)
  Evidence for the pathway: by sequence model
Member: Phosphoenolpyruvate carboxykinase (ATP), gene pckA (MW1729), UniProt Q8NVZ8, EC 4.1.1.49
  oxaloacetate + ATP = phosphoenolpyruvate + ADP + CO2 [RHEA:18617]
  Cofactors: Mn(2+)
  Location: Cytoplasm
  Evidence for the pathway: by sequence model
Member: Glucose-6-phosphate isomerase, gene pgi (MW0844), UniProt Q8NXF1, EC 5.3.1.9
  alpha-D-glucose 6-phosphate = beta-D-fructose 6-phosphate [RHEA:11816]
  Location: Cytoplasm
  Function: Catalyzes the reversible isomerization of glucose-6-phosphate to fructose-6-phosphate.
  Evidence for the pathway: by sequence model
Member: Triosephosphate isomerase, gene tpiA (MW0736), UniProt P68824, EC 5.3.1.1
  D-glyceraldehyde 3-phosphate = dihydroxyacetone phosphate [RHEA:18585]
  Location: Cytoplasm
  Function: Involved in the gluconeogenesis. Catalyzes stereospecifically the conversion of dihydroxyacetone phosphate (DHAP) to D-glyceraldehyde-3-phosphate (G3P).
  Evidence for the pathway: by sequence model
